L-isoleucine biosynthesis in Neisseria meningitidis serogroup C (strain 053442)

Class: Amino-acid biosynthesis

Sub-pathway: L-isoleucine from 2-oxobutanoate
Step 2 of 4: Ketol-acid reductoisomerase (NADP(+)), gene ilvC (NMCC_1477), UniProt A9M177, EC 1.1.1.86
  (2R)-2,3-dihydroxy-3-methylbutanoate + NADP(+) = (2S)-2-acetolactate + NADPH + H(+) [RHEA:22068]
  (2R,3R)-2,3-dihydroxy-3-methylpentanoate + NADP(+) = (S)-2-ethyl-2-hydroxy-3-oxobutanoate + NADPH + H(+) [RHEA:13493]
  Cofactors: Mg(2+)
  Evidence for the pathway: by sequence model
